iJN1463: Phosphonate and phosphinate metabolism
Organism: Pseudomonas putida KT2440
4 reactions and 3 genes.

- 2-Aminoethylphosphonate + Pyruvate <-> L-Alanine + Phosphonoacetaldehyde in the cytosol. 2 aminoethylphosphonate pyruvate transaminase, encoded by phnW [PP_2209].
- NADH + O2 + Phosphonoacetaldehyde <-> H2O + NAD+ + Phosphonoacetate in the cytosol. Phosphonoaldehyde dehydrogenase   NADH, no gene assigned.
- H2O + Phosphonoacetate -> Acetate + Phosphate in the cytosol. Phosphonoacetate hydrolase, encoded by yjdM [PP_0686].
- H2O + Phosphonoacetaldehyde -> Acetaldehyde + Phosphate in the cytosol. Phosphonoacetaldehyde hydrolase, encoded by phnX [PP_2208].